glutamin-(asparagin-)ase
KEGG ortholog K05597
Symbol: aspQ, ansB, ansA
EC: 3.5.1.38

Reactions catalysed:
* L-Glutamine + H2O <=> L-Glutamate + Ammonia (R00256)
* L-Asparagine + H2O <=> L-Aspartate + Ammonia (R00485)
* D-Glutamine + H2O <=> D-Glutamate + Ammonia (R01579)

Pathways:
* Arginine biosynthesis (map00220)
* Alanine, aspartate and glutamate metabolism (map00250)
* D-Amino acid metabolism (map00470)
* Metabolic pathways (map01100)
* Biosynthesis of secondary metabolites (map01110)
* Two-component system (map02020)

Functional classification:
* Enzymes > 3. Hydrolases > 3.5  Acting on carbon-nitrogen bonds, other than peptide bonds > 3.5.1  In linear amides > 3.5.1.38  glutamin-(asparagin-)ase

Genes in model organisms:
* Pseudomonas aeruginosa PAO1: ansB

Cross-references:
* COG: COG0252
* GO: 0050417

References:
* Huser A et al. Cloning, sequence analysis, and expression of ansB from Pseudomonas fluorescens, encoding periplasmic glutaminase/asparaginase. FEMS Microbiol Lett 178:327-35 (1999) doi:10.1111/j.1574-6968.1999.tb08695.x
